Organism: Desulfovibrionales
Source: RegPrecise 3
Regulator type: Transcription factor
Genomes: Desulfovibrio desulfuricans G20 (4 genes); Desulfovibrio vulgaris Hildenborough (12 genes); Desulfovibrio vulgaris str. Miyazaki F (13 genes); Desulfohalobium retbaense DSM 5692 (8 genes); Desulfomicrobium baculatum DSM 4028 (4 genes); Desulfovibrio salexigens DSM 2638 (2 genes); Desulfovibrio magneticus RS-1 (8 genes)
Most common sites: TGCCAACCGCGGTTGGCA, TGGTAACTTTGGTTTGCA, TGCTAACTCGTGTTAGCA, CGCAAACGCGGGTTTGCG, CGCTAACACAGGTTTACG, TGCAAAGTGATGTTTGCA

Regulated gene orthologs, most conserved first:
- DVU0943 (Uncharacterized membrane protein family UPF0324): 7 of 7 genomes (Dde_0876, DVU0943, DvMF_1363, Dret_1220, Dbac_2656, Desal_0416, DMR_25930)
- DVU0944 (hypothetical protein): 7 of 7 genomes (Dde_0877, DVU0944, DvMF_1362, Dret_1219, Dbac_2655, Desal_0415, DMR_25940)
- DVU0540 (integral membrane sensor signal transduction histidine kinase): 6 of 7 genomes (Dde_0878, DVU0540, DvMF_2602, Dret_0969, Dbac_2654, DMR_33170)
- DVU0539 (two component, sigma54 specific, transcriptional regulator, Fis family): 6 of 7 genomes (Dde_0879, DVU0539, DvMF_2601, Dret_0970, Dbac_2653, DMR_33180)

Regulog: DVU0539/DVU0946 - Desulfovibrionales
Regulator family: Fis
